Organism: Homo sapiens
Source: CollecTRI2
Regulator class: other regulator or complex
Content: signed links from curated resources and from text mining of abstracts (ExTRI2); counts in brackets are statements of an increase or a decrease

Activated targets (1):
- NOTCH1 (notch receptor 1): GOA; PMID 20613903

Regulator: CGA (glycoprotein hormones, alpha polypeptide)
